Possible Homo sapiens genes, matched automatically to the figure's text: FPR1

Caption: Biased Agonism in FPR Signaling During Post–Myocardial Infarction(A) Different formyl peptide receptor (FPR) ligands can activate the same FPR for a diverse array of possible outcomes depending on the ligand itself. FPR agonist 1 activates a subset of signal transduction pathways for outcome 1 while not activating or suppressing the other outcomes, whereas FPR agonist 2 activates only the pathway leading to outcome 4, which highlight multiple possible combinations. (B) Schematic representation of potential mechanisms behind the observation of increased CD206+/arginase-1 (Arg-1)+ macrophages in the heart following treatment with FPR agonists. One scenario is that upon engagement with FPR agonists, monocytes are prespecified to a proreparative fate from the systemic effects of the FPR agonist. Thus, after entering the tissue, irrespective of the cardiac microenvironment, the monocytes differentiate into CD206+/Arg-1+ macrophages. Another possibility is that monocytes in circulation, despite engagement with FPR agonists at this stage, are conditioned by the tissue microenvironment, and not FPR stimulation, to adopt a CD206+/Arg-1+ fate within the heart (Created with BioRender).
Paper: Therapeutic Treatment Approaches Post–Myocardial Infarction. Rysa Zaman, et al. JACC Basic Transl Sci. 2019 Dec;4(8):921-923. PMC6938984, F1
Pathway figure: Biased Agonism in FPR Signaling During Post–Myocardial Infarction(A) Different formyl peptide receptor (FPR) ligands can activate the same FPR for a diverse array of possible outcomes depending on the ligand itself
